MNXR150322: (2E,6E)-Farnesyl-diphosphate diphosphate-lyase

Reaction: diphosphate + acetone + (-)-geosmin = (2E,6E)-farnesyl diphosphate
Not balanced or not checked.
EC numbers: 4.2.3.-

The same reaction in each source database:
- ModelSEED rxn12184 ((2E,6E)-Farnesyl-diphosphate diphosphate-lyase; (acetone)-geosmin-forming): Farnesyldiphosphate = PPi + Acetone + Geosmin
